Rfpl4 (MGI:MGI:2149590)
Organism: Mus musculus
Type: Gene Ontology causal activity model

Annotated activities:
- Rfpl4 has protein binding; input Ccnb1 [PMID 12525704]
- Rfpl4 has protein binding; input Ube2a [PMID 12525704]
Other statements:
- Rfpl4 (located in cytoplasm (part of oocyte)) [PMID 12525704]
- Rfpl4 (located in not nucleolus (part of oocyte)) [PMID 12525704]
- Rfpl4 (located in nucleus (part of oocyte)) [PMID 12525704]